EC 6.3.1.2: glutamine synthetase (BRENDA) (part 4 of 15)
Reaction: ATP + L-glutamate + NH3 = ADP + phosphate + L-glutamine

Protein in Homo sapiens: studied in [Meister 1985, Haghighi 1996, Tumani 1995, Shin 2004, Boksha 2000, Gebhardt 2007, Vermeulen 2008, Olkku 2008, Eid 2008b, Krajewski 2008, Watford 2008, Bioulac-Sage 2008, Long 2011, Francou 2012, Tardito 2015]; male Sprague Dawley rats [Eid 2008a]; GLUL (P15104) [Berlicki 2008, Sohn 2018]; GLUL (P15104) (french population) [Audard 2008]
Reaction and mechanism in Homo sapiens: ATP + L-glutamate + NH3 = ADP + phosphate + L-glutamine (reaction mechanism) [Berlicki 2008]
Natural substrates and products in Homo sapiens: ATP + glutamate + NH4+ -> ADP + phosphate + L-glutamine (central enzyme of nitrogen metabolism, elimination of glutamate from animal brain) [Shin 2004]; ATP + glutamate + NH4+ <=> ADP + phosphate + L-glutamine (central enzyme of nitrogen metabolism) [Boksha 2000]; ATP + L-glutamate + NH3 -> ADP + phosphate + L-glutamine (glutamine synthetase is essential for proliferation of fetal skin fibroblasts) [Vermeulen 2008]; loss of glutamine synthetase activity either inherited or induced through L-methionine sulfoximine leads to an upregulation of the glutamine synthetase protein but not of the glutamine synthetase mRNA and results in a significant drop in the proliferation rate but has no effect on apoptosis. Exogenous glutamine does not influence the rate of apoptosis but increases proliferation rates of the fetal but not the mature fibroblasts [Vermeulen 2008]; ATP + L-glutamate + NH3 -> ADP + phosphate + L-glutamine [Olkku 2008, Eid 2008a, Bioulac-Sage 2008, Berlicki 2008, Audard 2008, Francou 2012]; Wnt and steroid pathways control glutamate signalling by regulating glutamine synthetase activity in osteoblastic cells, overview [Olkku 2008]; extracellular glutamate in the hippocampus causes recurrent seizures and is involved in medically intractable mesial temporal lobe epilepsy, MTLE, overview [Eid 2008a]; ATP + L-glutamate + NH3 -> ADP + phosphate + L-glutamine (extracellular glutamate, loss of the glutamate-metabolizing enzyme glutamine synthetase and proliferation of astrocytes are associated with mesial temporal lobe epilepsy, MTLE. Glial proliferation, i.e. gliosis, contributes to the epileptogenicity of the human hippocampus in MTLE, levels of extracellular glutamate are more than five-fold increased in the MTLE hippocampus, glutamate-glutamine cycle, overview) [Eid 2008b]; elevations in c-jun may be a potential cause of the glutamine synthetase deficiency in mesial temporal lobe epilepsy, MTLE, pathology, overview. The enzyme is also regulated by glucocorticoids and proinflammatory cytokines [Eid 2008b]; ATP + L-glutamate + NH3 -> ADP + phosphate + L-glutamine (the enzyme activity eliminates cytotoxic ammonia, at the same time converting neurotoxic glutamate to harmless glutamine, enzyme activity defects are linked to neurodegenerative disorders, such as Alzheimer's disease, overview) [Krajewski 2008]; the role of GS in humans depends on tissue localization. In the brain, it regulates the levels of toxic ammonia and converts neurotoxic glutamate to harmless glutamine, whereas in the liver, one of the enzymes is responsible for the removal of ammonia [Krajewski 2008]
Natural substrates and products in Homo sapiens: ATP + L-glutamate + NH3 -> ADP + phosphate + L-glutamine (glutamine also acts as a signaling molecule, physiological functions of glutamine, overview) [Watford 2008]; under healthy conditions, the major site of glutamine utilization is the absorptive columnar epithelium of the small intestine, where glutamine serves as the major respiratory fuel of enterocytes, interorgan flux of glutamine, overview [Watford 2008]; the enzyme is a target for activation through the signal transducer protein Wnt in the Wnt pathway, overview [Audard 2008]; ATP + L-glutamate + NH3 <=> ADP + phosphate + L-glutamine [Tardito 2015]
Substrates and products in Homo sapiens: ATP + L-Glu + NH4+ -> ADP + phosphate + L-Gln [Meister 1985, Haghighi 1996, Tumani 1995]; Gln + hydroxylamine + ADP -> gamma-Glutamylhydroxamate + NH4+ + ? [Meister 1985]; ATP + glutamate + NH4+ -> ADP + phosphate + L-glutamine [Shin 2004]; ATP + glutamate + NH4+ <=> ADP + phosphate + L-glutamine [Boksha 2000]; ATP + L-Glu + NH4+ => ADP + phosphate + L-Gln [Gebhardt 2007]; ATP + L-glutamate + NH3 -> ADP + phosphate + L-glutamine [Vermeulen 2008, Eid 2008b, Watford 2008]; ATP + L-glutamate + NH3 -> ADP + phosphate + L-glutamine (loop movements near the active site generate more closed forms of the eukaryotic enzyme when substrates are bound) [Krajewski 2008]; active site structure analysis, conformational changes near the active sites upon ligand binding, overview [Krajewski 2008]; ATP + L-glutamate + NH3 -> ADP + phosphate + L-glutamine (a two-step reaction with phosphorylation of L-glutamate by ATP to give gamma-glutamyl phosphate followed by addition of ammonia and release of phosphate resulting in L-glutamine, phosphate and ADP) [Berlicki 2008]; structure-activity relationship, overview [Berlicki 2008]
Cofactors in Homo sapiens: ATP [Vermeulen 2008, Eid 2008a, Eid 2008b, Krajewski 2008, Watford 2008, Bioulac-Sage 2008, Berlicki 2008, Audard 2008, Francou 2012, Tardito 2015]
Metals and ions in Homo sapiens: Mg2+ (required, less efficient than Mn2+) [Boksha 2000]; Mn2+ (required, highest activity at 0.6-1 mM, higher concentrations inhibitory) [Boksha 2000]; Li+ (50 mM LiCl increases activity) [Gebhardt 2007]; Mg2+ [Olkku 2008, Eid 2008b, Krajewski 2008, Watford 2008, Bioulac-Sage 2008, Berlicki 2008, Audard 2008]; Mn2+ [Olkku 2008]; Mn2+ (three enzyme-bound Mn2+ ions, an additional Mn2+ ion makes contacts with Glu196 and the inorganic phosphate) [Krajewski 2008]; Mg2+ (required) [Francou 2012, Tardito 2015]
Activators (+) in Homo sapiens: beta-catenin [Gebhardt 2007]; dexamethasone (rapid and marked increase in activity) [Gebhardt 2007]; Insulin [Gebhardt 2007]; trijodothyronine (only when cultures are simultaneously treated with growth hormone and dexamethasone) [Gebhardt 2007]; MK801 (N-methyl-D-aspartate-type glutamate receptor antagonist, activates the enzyme and inhibits osteogenic differentiation of the rat bone marrow stem cells) [Olkku 2008]; glucocorticoids induce the enzyme transcription and translation in osteoblasts [Olkku 2008]; glucocorticoids induce the enzyme transcription and translation in osteoblasts, cortisol and two synthetic compounds dexamethasone and prednisolone highly stimulate enzyme expression. No effects by aldosterone, estradiol, progesterone, dihydrotestosterone, or triiodothyronine. Treatment of MG-63 cells with MG-132, an inhibitor of proteasomal degradation, at 0.02 mM blocks the dexamethasone-induction of glutamine synthetase activity almost completely [Olkku 2008]; dexamethasone increases transcription of the glutamine synthetase gene in astrocytes. The inductive effect of glucocorticoids is mediated by binding of the glucocorticoid receptor to a glucocorticoid response element in the regulatory region of the glutamine synthetase gene, and this effect is blocked by the proinflammatory cytokines interleukin 1beta and tumor necrosis factor-alpha. N-methyl-D-aspartate indces the enzyme, lipopolysaccharide and interferon-gamma inhibits the induction [Eid 2008b]
Inhibitors (-) in Homo sapiens: Beta amyloid peptides [Haghighi 1996]; methionine sulfoxide [Haghighi 1996]; glucagon (slightly decreases enzyme activity) [Gebhardt 2007]; L-methionine sulfoximine (loss of glutamine synthetase activity either inherited or induced through L-methionine sulfoximine leads to an upregulation of the glutamine synthetase protein but not of the glutamine synthetase mRNA and results in a significant drop in the proliferation rate but has no effect on apoptosis) [Vermeulen 2008]; methionine sulfoximine (an irreversible, competitive inhibitor of glutamine synthetase activity) [Olkku 2008]; the canonical Wnt signalling pathway is a negative regulator of glutamine synthetase activity; the canonical Wnt signalling pathway is a negative regulator of glutamine synthetase activity. No effects by aldosterone, estradiol, progesterone, dihydrotestosterone, or triiodothyronine [Olkku 2008]; vitamin D (22% inhibition at 0.00001 mM, reduces dexamethasone induced increase in enzyme expression) [Olkku 2008]; methionine sulfoximine [Eid 2008a]; L-methionine sulfoximine [Eid 2008b]; elevations in c-jun may be a potential cause of the glutamine synthetase deficiency in mesial temporal lobe epilepsy, MTLE. The activity of glutamine synthetase is decreased by 38% in tissue homogenates of the sclerotic versus the nonsclerotic hippocampus. High levels of c-jun repress the glutamine synthetase gene. The inductive effect of glucocorticoids is mediated by binding of the glucocorticoi receptor to a glucocorticoid response element in the regulatory region of the glutamine synthetase gene, and this effect is blocked by the proinflammatory cytokines interleukin-1beta and tumor necrosis factor-alpha [Eid 2008b]; design and construction of structure-based inhibitors targeting the nucleotide binding site, which varies to a large degree between mammalian and bacterial enzymes [Krajewski 2008]; structure-activity relationships and inhibitor design, overview [Berlicki 2008]
Specific activity in Homo sapiens: 0.018 µmol/min/mg (glutamine synthetase activity in MG-63 cells) [Olkku 2008]; 0.022 µmol/min/mg (glutamine synthetase activity in MG-63 cells in presence of MG-132) [Olkku 2008]; 0.023 µmol/min/mg (glutamine synthetase activity in MG-63 cells in presence of dexamethasone and MG-132) [Olkku 2008]; 0.042 µmol/min/mg (glutamine synthetase activity in MG-63 cells in presence of vitamin D) [Olkku 2008]; 0.067 µmol/min/mg (glutamine synthetase activity in MG-63 cells in presence of dexamethasone) [Olkku 2008]
Function in Homo sapiens: physiological function (glutamine synthetase is the only human enzyme responsible for the de novo synthesis of glutamine, catalyzes the reaction of glutamate and ammonia. The enzyme influences sperm motility in mammals) [Francou 2012]; malfunction (depletion of the enzyme in Hep-3B cells by transduction with two independent shRNAs reduces LC3-II formation. Conversely, exogenous enzyme overexpression increases autophagic activity in SK-Hep1 cells. Glutamine synthetase (GS) overexpression significantly increases sorafenib sensitivity in hepatocellular carcinoma cells) [Sohn 2018]; physiological function (glutamine synthetase-mediated autophagy explains the high sensitivity of beta-catenin-active hepatocellular carcinoma cells to sorafenib. beta-Catenin regulates the expression of glutamine synthetase and triggers a series of metabolic changes leading to induction of autophagy in hepatocellular carcinoma cells. Autophagy in beta-catenin-active Hep-3B and Hep-G2 cells is mediated by glutamine synthetase, as silencing of glutamine synthetase significantly reduced autophagic activity) [Sohn 2018]; malfunction (astrocytes enable the proliferation of GS-negative LN18 iRFP4 cells without Gln supplementation) [Tardito 2015]; metabolism (glutamine-starved GBM cells feed on astrocyte-derived glutamine. Only astrocytes demonstrate no net Gln consumption but rather, rapid Glu uptake, in line with the expression of excitatory amino acids transporters (EAAT) in this cell type. Under Gln starvation, Glu consumption is unaffected and paralleled by an equimolar net Gln efflux. The absence of Gln in the medium reduces intracellular Gln, but not Glu. Only 30-40% of both intracellular Glu and Gln are glucose-derived. Astrocytes maintain about 30% of the control level of intracellular Gln under Gln starvation, fitting with high enzyme expression. Astrocyte-derived Gln is the growth-supporting factor for Gln-starved glioblastoma cells) [Tardito 2015]
Expression in Homo sapiens: beta-catenin regulates the expression of glutamine synthetase [Sohn 2018]
Localisation in Homo sapiens: cytoplasm [Bioulac-Sage 2008, Audard 2008]
Source tissue in Homo sapiens: brain [Meister 1985, Tumani 1995, Boksha 2000, Eid 2008a, Krajewski 2008]; liver [Meister 1985, Gebhardt 2007, Krajewski 2008, Watford 2008, Long 2011]; cerebrospinal fluid [Tumani 1995]; hepatocyte [Gebhardt 2007, Bioulac-Sage 2008, Audard 2008]; hepatoma cell [Gebhardt 2007]; fibroblast (fetal) [Vermeulen 2008]; skin [Vermeulen 2008]; bone marrow stem cell [Olkku 2008]; MG-63 cell (osteoblast-like cells) [Olkku 2008]; the enzyme is ubiquitously expressed in human tissues [Olkku 2008]; osteoblast [Olkku 2008]; osteoblast (primary derived from bone marrow) [Olkku 2008]; hippocampus [Eid 2008a, Eid 2008b]; astrocyte [Eid 2008b, Tardito 2015]; brain (neocortex) [Eid 2008b]; glial cell [Eid 2008b]; adipose tissue [Watford 2008]; kidney [Watford 2008]; leukocyte [Watford 2008]; lung [Watford 2008]; skeletal muscle [Watford 2008]; small intestine [Watford 2008]; hepatocellular carcinoma cell (the enzyme expression pattern is completely different form the healthy cell pattern and appears diffuse and not map-like) [Bioulac-Sage 2008]; liver (the cytosolic enzyme is localized in large areas, anastomosed in a map-like pattern, often surrounding hepatic veins, whereas GS is not expressed in hepatocytes close to fibrotic bands containing arteries and ductules) [Bioulac-Sage 2008]; colon carcinoma cell [Audard 2008]; endocrine gland [Audard 2008]; exocrine gland [Audard 2008]; expression analysis [Audard 2008]; pancreas [Audard 2008]; pancreatic carcinoma cell (pancreatic endocrine tumor, solid and pseudopapillary neoplasms, the enzyme is overexpressed by 3-13fold in pancreatic tumors compared to healthy tissue, overview) [Audard 2008]; sperm (post-acrosomal region of the perinuclear theca, a major cytoskeletal component of the sperm head) [Francou 2012]; HEP-3B cell [Sohn 2018]; Hep-G2 cell [Sohn 2018]; hepatocellular carcinoma cell [Sohn 2018]; glioblastoma cell [Tardito 2015]; glioma cell [Tardito 2015]
Post-translational modification in Homo sapiens: phosphoprotein [Gebhardt 2007]; ubiquitinylation [Gebhardt 2007]
Variants in Homo sapiens: enzyme-deficient cells show altered cell proliferation rates compared to the wild-type or enzyme overexpressing cells, overview [Vermeulen 2008]; generation of glutamine synthetase-silenced Hep-3B cells by transduction with two independent shRNAs, and glutamine synthetase-overexpressing SK-Hep-1 cells [Sohn 2018]
Subunits in Homo sapiens: octamer (8 * 44000, SDS-PAGE, composed of three different types of subunits with isoelectric points ranging from 7.0-7.2) [Tumani 1995]; homooctamer (8 * 44000, SDS-PAGE) [Gebhardt 2007]; structure analysis, and comparison of mammalian, plant, and bacterial structures, overview [Krajewski 2008]; decamer [Berlicki 2008]
Molecular weight in Homo sapiens: 44000 Da (8 * 44000, SDS-PAGE, composed of three different types of subunits with isoelectric points ranging from 7.0-7.2) [Tumani 1995]; 360000-400000 Da (PAGE) [Tumani 1995]; 44000 Da (SDS-PAGE) [Boksha 2000]; 44000 Da (8 * 44000, SDS-PAGE) [Gebhardt 2007]
pH optimum in Homo sapiens: 6.8 (assay at) [Olkku 2008]
Temperature optimum in Homo sapiens: 37 °C (assay at) [Olkku 2008]
pI in Homo sapiens: 6 (six isoforms with different pI) [Boksha 2000]
Thermal stability in Homo sapiens: 56-71.5 °C (the melting temperature Tm for the enzyme in absence of ligands is 56°C, glutamine or glutamate have no appreciable effect on the Tm. Addition of Mg2+ at concentrations of 500 mM causes an increase of about 2°C. The Tm increases by 4.1°C and 11.5°C upon the addition of 1 mM MnCl2 and 1 mM ATP, respectively. Addition of MnCl2 and ATP together increases the Tm of HsGS by 15.5°C) [Krajewski 2008]
Stability in Homo sapiens: more than 50% loss of activity after one freeze/thaw cycle [Tumani 1995]
Crystal structure in Homo sapiens: two different enzyme complexes with: 1. phosphate, ADP, and manganese, and 2. a phosphorylated form of the inhibitor methionine sulfoximine, ADP and manganese. X-ray diffraction structure determination and analysis at resolutions of 2.05 A and 2.6 A, respectively, molecular replacement [Krajewski 2008]
Cloning in Homo sapiens: quantitative expression analysis [Vermeulen 2008]; expression analysis [Olkku 2008]
Purification in Homo sapiens: from frozen and non-frozen tissue [Boksha 2000]
Application in Homo sapiens: analysis (immunoassay that detects synthetase protein samples where the enzyme has been inactivated by repeated cycles of freezing and thawing, and in serum and cerebrospinal fluid where glutamine synthetase is undetectable by the enzyme activity assay) [Tumani 1995]; medicine (restoration of glutamine synthetase may represent an approach to therapeutic intervention in mesial temporal lobe epilepsy) [Eid 2008a]; drug development (the enzyme is a target for design of structure-based specific inhibitors) [Krajewski 2008]; diagnostics (glutamine synthetase is a useful marker in tumour liver pathology, including hepatocellular adenomas and nodules in cirrhosis. Enzyme overexpression in focal nodular hyperplasia can be used as easy diagnostic tool in surgical pathology) [Bioulac-Sage 2008]; medicine (expression of glutathione synthetase is observed in 70% of hepatocellular carcinoma patients, 46.7% of chronic hepatitis B stage 4 patients and 38% of chronic hepatitis B stage 1-3 patients. There is significant difference between hepatocellular carcinoma samples and non-tumor tissues. Serum glutathione synthetase levels are increased in hepatocellular carcinoma and chronic hepatitis B stage 1-4 patients. There are significant differences among all samples, except chronic hepatitis B stage 1-3 versus chronic hepatitis B stage 4. Hepatocellular carcinoma, chronic hepatitis B stage 1-4 and AFP are significantly associated with serum glutathione synthetase levels. In hepatocellular carcinoma group, TNM and Child-Pugh are significantly associated with glutathione synthetase levels. Expression of glutathione synthetase is increased in hepatocellular carcinoma, liver cirrhosis, and chronic hepatitis B) [Long 2011]
Names used in Homo sapiens: Glutamine synthetase [Gebhardt 2007, Vermeulen 2008, Olkku 2008, Eid 2008a, Eid 2008b, Krajewski 2008, Watford 2008, Bioulac-Sage 2008, Berlicki 2008, Audard 2008, Francou 2012]; L-glutamate:ammonia ligase [Olkku 2008]; gamma-glutamyl:ammonia ligase [Krajewski 2008]; GLUL [Audard 2008]

Protein in Escherichia coli: wild-type and site-directed mutants H4A, H4C, M8L, H12L, H12D [Colanduoni 1986, Rhee 1985, Zolkiewski 1995, Berlett 1996, Fisher 1993, Fisher 1992, Abell 1991, Jhon 1991, Moss 1990, Dabrowski 1996]; wild-type and site-directed mutants H4A, H4C, M8L, H12L, H12D; wild-type and several single-tryptophan mutant forms [Reynaldo 1996]; wild-type and site-directed mutants; wild-type and site-directed mutants H4A, H4C, M8L, H12L, H12D [Alibhai 1994]; studied in [Goss 2001, Pearson 2005, Javelle 2005, Luo 2005, Jaindl 2006, Gupta 2008, Berlicki 2008]; ATCC 11775 [Sallal 2000]
Reaction and mechanism in Escherichia coli: ATP + L-glutamate + NH3 = ADP + phosphate + L-glutamine (reaction mechanism and transition state analogue, overview) [Berlicki 2008]
Natural substrates and products in Escherichia coli: ATP + L-Glu + NH4+ -> ? (glutamine produced by the enzyme serves as a source of nitrogen atoms in the biosynthesis of all amino acids, purine and pyrimidine nucleotides, of glucosamine 6-phosphate, 4-aminobenzoic acid, and of nicotinamide derivatives. Glutamine synthetase links the assimilation of NH4+ with biosynthetic pathways leading to the formation of proteins, nucleic acids, complex polysaccharides, and different coenzymes) [Rhee 1985]; ATP + glutamate + NH4+ -> ADP + phosphate + L-glutamine (central enzyme of nitrogen metabolism) [Goss 2001]; ATP + glutamate + NH4+ -> ADP + phosphate + L-glutamine (central enzyme of nitrogen metabolism, ammonia assimilation) [Sallal 2000]; ATP + L-Glu + NH4+ -> ADP + phosphate + L-Gln [Pearson 2005]; ATP + L-glutamate + NH4+ -> ADP + phosphate + L-glutamine (ammonium assimilation by glutamine synthetase is coupled to the function of the ammonium channel AmtB) [Javelle 2005]; ATP + L-glutamate + NH3 -> ADP + phosphate + L-glutamine [Gupta 2008, Berlicki 2008]; the enzyme acts as an acetyl-CoA independent acetyltransferase mediating the transfer of acetyl group(s) from polyphenolic acetates to certain functional proteins in mammalian cells, e.g. protein acetylation by a model acetoxy drug 7, 8-diacetoxy-4-methylcoumarin, or acetylation and inhibition of glutathione transferase using polyphenolic actetate, overview [Gupta 2008]
Substrates and products in Escherichia coli: ATP + L-Glu + NH4+ -> ADP + phosphate + L-Gln [Colanduoni 1986, Rhee 1985, Zolkiewski 1995, Reynaldo 1996, Alibhai 1994, Berlett 1996, Fisher 1993, Fisher 1992, Abell 1991, Jhon 1991, Moss 1990, Dabrowski 1996, Jaindl 2006]; ATP + glutamate + NH4+ -> ADP + phosphate + L-glutamine [Goss 2001, Sallal 2000]; ATP + L-glutamate + NH3 -> ADP + phosphate + L-glutamine (a two-step reaction with phosphorylation of L-glutamate by ATP to give gamma-glutamyl phosphate followed by addition of ammonia and release of phosphate resulting in L-glutamine, phosphate and ADP) [Berlicki 2008]; structure-activity relationship, overview [Berlicki 2008]
Cofactors in Escherichia coli: ATP [Gupta 2008, Berlicki 2008]
Metals and ions in Escherichia coli: Mg2+ (gamma-glutamyltransferase activity of wild-type, unadenylated enzyme is supported by either Mn2+ or Mg2+, while the adenylated enzyme is active only with Mn2+ in absence of Mg2+. The Y397F mutant behaves as the unadenylated form, consistent with its inability to be adenylated. Mutant enzymes Y397A and Y397S behave as if they are adenylated) [Luo 2005]; Mn2+ (gamma-glutamyltransferase activity of wild-type, unadenylated enzyme is supported by either Mn2+ or Mg2+, while the adenylated enzyme is active only with Mn2+ in absence of Mg2+. The Y397F mutant behaves as the unadenylated form, consistent with its inability to be adenylated. Mutant enzymes Y397A and Y397S behave as if they are adenylated) [Luo 2005]; Mg2+ [Gupta 2008, Berlicki 2008]
Activators (+) in Escherichia coli: glycinebetaine (0.4 M, 67.7% residual activity after 60°C heat treatment) [Jaindl 2006]; glucose shows little tendency to protect the enzyme from loss of activity [Jaindl 2006]; myo-inositol (0.4 M, 70.1% residual activity after 60°C heat treatment) [Jaindl 2006]; pinitol (0.4 M, 74.2% residual activity after 60°C heat treatment) [Jaindl 2006]; proline (0.4 M, 72.2% residual activity after 60°C heat treatment) [Jaindl 2006]; quercitol (0.4 M, 75.5% residual activity after 60°C heat treatment) [Jaindl 2006]; sorbitol (0.4 M, 62.0% residual activity after 60°C heat treatment) [Jaindl 2006]
Inhibitors (-) in Escherichia coli: Phosphinothricin (i.e. L-2-amino-4-(hydroxymethyl-phosphinyl)butanoic acid, competitive with respect to Glu, reversible first order inactivation) [Colanduoni 1986]; AMP [Rhee 1985]; Carbamoyl-phosphoalanine [Rhee 1985]; CTP [Rhee 1985]; glucosamine 6-phosphate [Rhee 1985]; Gly [Rhee 1985]; Ser [Rhee 1985]; Trp [Rhee 1985]; Phosphinothricin (mechanism of inactivation) [Abell 1991]; inactivation by ADP-ribosylation. The site of ADP-ribosylation is Arg172 [Moss 1990]; L-methionine-DL-sulfoximine (complete inhibition) [Sallal 2000]; AMP (no feedback inhibition of unadenylated enzyme form, enhanced sensitivity to feedback inhibition by adenylated enzyme form) [Luo 2005]; CTP (no feedback inhibition of unadenylated enzyme form, enhanced sensitivity to feedback inhibition by adenylated enzyme form) [Luo 2005]; His (no feedback inhibition of unadenylated enzyme form, enhanced sensitivity to feedback inhibition by adenylated enzyme form) [Luo 2005]; Trp (no feedback inhibition of unadenylated enzyme form, enhanced sensitivity to feedback inhibition by adenylated enzyme form) [Luo 2005]; (1R,3R)-1-amino-3-(hydroxy(methyl)phosphoryl)cyclohexanecarboxylic acid [Berlicki 2008]; (2S)-2-amino-4-[(1-aminoethyl)(hydroxy)phosphoryl]butanoic acid [Berlicki 2008]; (2S)-2-amino-4-[(aminomethyl)(hydroxy)phosphoryl]butanoic acid [Berlicki 2008]; (2S)-2-amino-4-[hydroxy(hydroxymethyl)phosphoryl]butanoic acid [Berlicki 2008]; (R)-methionine sulfoximine phosphate (weak inhibition compared to the S-enantiomer) [Berlicki 2008]; (S)-methionine sulfoximine phosphate (irreversible, reaction mechanism with required phosphorylation of the inhibitor molecule in the same way as substrate L-glutamate is phosphorylated) [Berlicki 2008]; 2-amino-2-ethyl-4-(S-methylsulfonimidoyl)butanoic acid (41% inhibition at 0.4 mM) [Berlicki 2008]; 2-amino-4-(S-ethylsulfonimidoyl)butanoic acid (76.4% inhibition at 10 mM) [Berlicki 2008]; 2-amino-4-(S-propylsulfonimidoyl)butanoic acid (35.8% inhibition at 20 mM) [Berlicki 2008]; 2-amino-4-[hydroxy(phosphonomethyl)phosphoryl]butanoic acid [Berlicki 2008]; 3-[(phosphonoacetyl)amino]alanine [Berlicki 2008]; 4-(S-ethylsulfonimidoyl)isovaline (25.8% inhibition at 2 mM) [Berlicki 2008]; 4-(S-methylsulfonimidoyl)isovaline (80% inhibition at 0.1 mM) [Berlicki 2008]; 4-(S-propylsulfonimidoyl)isovaline (34.6% inhibition at 20 mM) [Berlicki 2008]; 4-phosphonohomoserine [Berlicki 2008]; 4-phosphononorvaline [Berlicki 2008]; 4-[hydroxy(methyl)phosphoryl]isovaline [Berlicki 2008]
Inhibitors (-) in Escherichia coli: 5-oxo-6-phosphononorleucine [Berlicki 2008]; L-glutamyl gamma-phosphinic acid [Berlicki 2008]; methionine sulfone [Berlicki 2008]; methionine sulfone amine [Berlicki 2008]; methionine sulfoxide [Berlicki 2008]; structure-activity relationships and inhibitor design, overview [Berlicki 2008]; O-acetyl-4-phosphonohomoserine [Berlicki 2008]; Phosphinothricin (isolated from Streptomyces viridochromogenes) [Berlicki 2008]; [1-amino-3-(S-methylsulfonimidoyl)propyl]phosphonic acid [Berlicki 2008]
Ki in Escherichia coli: 0.00059 mM for (2S)-2-amino-4-[(aminomethyl)(hydroxy)phosphoryl]butanoic acid [Berlicki 2008]; 0.0011 mM for Phosphinothricin [Berlicki 2008]; 0.0016 mM for 4-phosphonohomoserine [Berlicki 2008]; 0.002 mM for methionine sulfoximine [Berlicki 2008]; 0.0021 mM for (2S)-2-amino-4-[hydroxy(hydroxymethyl)phosphoryl]butanoic acid [Berlicki 2008]; 0.0037 mM for (2S)-2-amino-4-[(1-aminoethyl)(hydroxy)phosphoryl]butanoic acid [Berlicki 2008]; 0.0057 mM for 4-[hydroxy(methyl)phosphoryl]isovaline [Berlicki 2008]; 0.024 mM for (1R,3R)-1-amino-3-(hydroxy(methyl)phosphoryl)cyclohexanecarboxylic acid [Berlicki 2008]; 0.025 mM for 4-phosphononorvaline [Berlicki 2008]; 0.033 mM for O-acetyl-4-phosphonohomoserine [Berlicki 2008]; 0.051 mM for methionine sulfone amine [Berlicki 2008]; 0.054 mM for L-glutamyl gamma-phosphinic acid [Berlicki 2008]; 0.075 mM for 2-amino-4-[hydroxy(phosphonomethyl)phosphoryl]butanoic acid [Berlicki 2008]; 0.91 mM for 3-[(phosphonoacetyl)amino]alanine [Berlicki 2008]; 1.2 mM for [1-amino-3-(S-methylsulfonimidoyl)propyl]phosphonic acid [Berlicki 2008]; 4.8 mM for 5-oxo-6-phosphononorleucine [Berlicki 2008]; 5 mM for methionine sulfoxide (above) [Berlicki 2008]
KM in Escherichia coli: the enzyme is modulated by a closed bicyclic covalent interconvertible cascade. It consists of two protein nucleotidylation cycles. One involves the cyclic adenylylation and deadenylylation of glutamine synthetase, the other involves the uridylylation and deuridylylation of Shapiro´s regulatory protein PII [Rhee 1985]; enzyme activity is controlled by adenylylation [Reynaldo 1996]; Km-values of wild-type and mutant enzymes D50A, D50E, E327A [Alibhai 1994]; 4.9 mM for Gln [Alibhai 1994]; the site of ADP-ribosylation is Arg172 [Moss 1990]; 0.2 mM for ATP (wild-type enzyme) [Pearson 2005]; 0.25 mM for ATP (oxidized mutant enzyme E165C) [Pearson 2005]; 0.26 mM for ATP (reduced mutant enzyme E165C) [Pearson 2005]; 3.3 mM for L-Glu (wild-type enzyme) [Pearson 2005]; 6 mM for L-Glu (oxidized mutant enzyme E165C) [Pearson 2005]; 7 mM for L-Glu (reduced mutant enzyme E165C) [Pearson 2005]
kcat in Escherichia coli: 3-6 s-1 for ATP (wild-type enzyme) [Pearson 2005]; 25 s-1 for ATP (oxidized mutant enzyme E165C) [Pearson 2005]; 27 s-1 for L-Glu (oxidized mutant enzyme E165C) [Pearson 2005]; 35 s-1 for ATP (reduced mutant enzyme E165C) [Pearson 2005]; 40 s-1 for L-Glu (reduced mutant enzyme E165C) [Pearson 2005]
Specific activity in Escherichia coli: highest specific activity when grown in 0.1% glutamine medium supplemented with glucose [Goss 2001]; 1.6 µmol/min/mg (wild type and gltF1 deficient strain) [Goss 2001]
Localisation in Escherichia coli: membrane (83% of total activity associated with cytoplasmic membrane, 20% of the enzyme exposed to the outer surface) [Sallal 2000]
Source tissue in Escherichia coli: commercial preparation [Gupta 2008]

References:
[Colanduoni 1986] Colanduoni, J.A.; Villafranca, J.J. Inhibition of Escherichia coli glutamine synthetase by phosphinothricin (1986), Bioorg. Chem., 14, 163-169.
[Rhee 1985] Rhee, S.G.; Chock, P.B.; Stadtman, E.R. Glutamine synthetase from Escherichia coli (1985), Methods Enzymol., 113, 213-241.
[Meister 1985] Meister, A. Glutamine synthetase from mammalian tissues (1985), Methods Enzymol., 113, 185-199.
[Zolkiewski 1995] Zolkiewski, M.; Nosworthy, N.J.; Ginsburg, A. Urea-induced dissociation and unfolding of dodecameric glutamine synthetase from Escherichia coli: calorimetric and spectral studies (1995), Protein Sci., 4, 1544-1552.
[Reynaldo 1996] Reynaldo, L.P.; Villafranca, J.J.; Horrocks, W.D. Investigating the effects of posttranslational adenylylation on the metal binding sites of Escherichia coli glutamine synthetase using lanthanide luminescence spectroscopy (1996), Protein Sci., 5, 2532-2544.
[Alibhai 1994] Alibhai, M.; Villafranca, J.J. Kinetic and mutagenic studies of the role of the active site residues Asp-50 and Glu-327 of Escherichia coli glutamine synthetase (1994), Biochemistry, 33, 682-686.
[Berlett 1996] Berlett, B.S.; Levine, R.L.; Stadtman, E.R. Comparison of the effects of ozone on the modification of amino acid residues in glutamine synthetase and bovine serum albumin (1996), J. Biol. Chem., 271, 4177-4182.
[Fisher 1993] Fisher, M.T. On the assembly of dodecameric glutamine synthetase from stable chaperonin complexes (1993), J. Biol. Chem., 268, 13777-13779.
[Fisher 1992] Fisher, M.T.; Stadtman, E.R. Oxidative modification of Escherichia coli glutamine synthetase. Decreases in the thermodynamic stability of protein structure and specific changes in the active site conformation (1992), J. Biol. Chem., 267, 1872-1880.
[Abell 1991] Abell, L.M.; Villafranca, J.J. Investigation of the mechanism of phosphinothricin inactivation of Escherichia coli glutamine synthetase using rapid quench kinetic technique (1991), Biochemistry, 30, 6135-6141.
[Jhon 1991] Jhon, D.Y.; Kim, K.; Byun, S.M. The sites of cleavage on Escherichia coli glutamine synthetase by dithiothreitol, Fe(III) and O2 (1991), BioFactors, 3, 121-125.
[Moss 1990] Moss, J.; Stanley, S.J.; Levine, R.L. Inactivation of bacterial glutamine synthetase by ADP-ribosylation (1990), J. Biol. Chem., 265, 21056-21060.
[Haghighi 1996] Haghighi, A.Z.; Maples, K.R. On the mechanism of the inhibition of glutamine synthetase and creatine phosphokinase by methionine sulfoxide (1996), J. Neurosci. Res., 43, 107-111.
[Dabrowski 1996] Dabrowski, M.J.; Dietze, E.C.; Atkins, W.M. Engineering the aggregation properties of dodecameric glutamine synthetase: a single amino acid substitution controls salting out (1996), Protein Eng., 9, 291-298.
[Tumani 1995] Tumani, H.; Shen, G.Q.; Peter, J.B. Purification and immunocharacterization of human brain glutamine synthetase and its detection in cerebrospinal fluid and serum by a sandwich enzyme immunoassay (1995), J. Immunol. Methods, 188, 155-163.
[Goss 2001] Goss, T.J.; Perez-Matos, A.; Bender, R.A. Roles of glutamate synthase, gltBD, and gltF in nitrogen metabolism of Escherichia coli and Klebsiella aerogenes (2001), J. Bacteriol., 183, 6607-6619.
[Sallal 2000] Sallal, A.K.; Abuharfeil, N.M.; Salim, M. The intracellular localization of glutamine synthetase in Escherichia coli (2000), J. Basic Microbiol., 40, 127-131.
[Shin 2004] Shin, D.; Park, C. N-terminal extension of canine glutamine synthetase created by splicing alters its enzymatic property (2004), J. Biol. Chem., 279, 1184-1190.
[Boksha 2000] Boksha, I.S.; Tereshkina, E.B.; Burbaeva, G.S. Glutamine synthetase and glutamine synthetase-like protein from human brain: purification and comparative characterization (2000), J. Neurochem., 75, 2574-2582.
[Pearson 2005] Pearson, J.T.; Dabrowski, M.J.; Kung, I.; Atkins, W.M. The central loop of Escherichia coli glutamine synthetase is flexible and functionally passive (2005), Arch. Biochem. Biophys., 436, 397-405.
[Javelle 2005] Javelle, A.; Thomas, G.; Marini, A.M.; Kramer, R.; Merrick, M. In vivo functional characterization of the Escherichia coli ammonium channel AmtB: evidence for metabolic coupling of AmtB to glutamine synthetase (2005), Biochem. J., 390, 215-222.
[Luo 2005] Luo, S.; Kim, G.; Levine, R.L. Mutation of the adenylylated tyrosine of glutamine synthetase alters its catalytic properties (2005), Biochemistry, 44, 9441-9446.
[Jaindl 2006] Jaindl, M.; Popp, M. Cyclitols protect glutamine synthetase and malate dehydrogenase against heat induced deactivation and thermal denaturation (2006), Biochem. Biophys. Res. Commun., 345, 761-765.
[Gebhardt 2007] Gebhardt, R.; Baldysiak-Figiel, A.; Kruegel, V.; Ueberham, E.; Gaunitz, F. Hepatocellular expression of glutamine synthetase: an indicator of morphogen actions as master regulators of zonation in adult liver (2007), Prog. Histochem. Cytochem., 41, 201-266.
[Vermeulen 2008] Vermeulen, T.; Goerg, B.; Vogl, T.; Wolf, M.; Varga, G.; Toutain, A.; Paul, R.; Schliess, F.; Haeussinger, D.; Haeberle, J. Glutamine synthetase is essential for proliferation of fetal skin fibroblasts (2008), Arch. Biochem. Biophys., 478, 96-102.
[Olkku 2008] Olkku, A.; Mahonen, A. Wnt and steroid pathways control glutamate signalling by regulating glutamine synthetase activity in osteoblastic cells (2008), Bone, 43, 483-493.
[Eid 2008a] Eid, T.; Ghosh, A.; Wang, Y.; Beckstroem, H.; Zaveri, H.P.; Lee, T.S.; Lai, J.C.; Malthankar-Phatak, G.H.; de Lanerolle, N.C. Recurrent seizures and brain pathology after inhibition of glutamine synthetase in the hippocampus in rats (2008), Brain, 131, 2061-2070.
[Eid 2008b] Eid, T.; Williamson, A.; Lee, T.S.; Petroff, O.A.; de Lanerolle, N.C. Glutamate and astrocytes - key players in human mesial temporal lobe epilepsy? (2008), Epilepsia, 49 Suppl. 2, 42-52.
[Gupta 2008] Gupta, G.; Baghel, A.S.; Bansal, S.; Tyagi, T.K.; Kumari, R.; Saini, N.K.; Ponnan, P.; Kumar, A.; Bose, M.; Saluja, D.; Patkar, S.A.; Parmar, V.S.; Raj, H.G. Establishment of glutamine synthetase of Mycobacterium smegmatis as a protein acetyltransferase utilizing polyphenolic acetates as the acetyl group donors (2008), J. Biochem., 144, 709-715.
[Krajewski 2008] Krajewski, W.W.; Collins, R.; Holmberg-Schiavone, L.; Jones, T.A.; Karlberg, T.; Mowbray, S.L. Crystal structures of mammalian glutamine synthetases illustrate substrate-induced conformational changes and provide opportunities for drug and herbicide design (2008), J. Mol. Biol., 375, 217-228.
[Watford 2008] Watford, M. Glutamine metabolism and function in relation to proline synthesis and the safety of glutamine and proline supplementation (2008), J. Nutr., 138, 2003S-2007S.
[Bioulac-Sage 2008] Bioulac-Sage, P.; Laumonier, H.; Rullier, A.; Cubel, G.; Laurent, C.; Zucman-Rossi, J.; Balabaud, C. Over-expression of glutamine synthetase in focal nodular hyperplasia: a novel easy diagnostic tool in surgical pathology (2008), Liver Int., 29, 459-465.
[Berlicki 2008] Berlicki, L. Inhibitors of glutamine synthetase and their potential application in medicine (2008), Mini Rev. Med. Chem., 8, 869-878.
[Audard 2008] Audard, V.; Cavard, C.; Richa, H.; Infante, M.; Couvelard, A.; Sauvanet, A.; Terris, B.; Paye, F.; Flejou, J.F. Impaired E-cadherin expression and glutamine synthetase overexpression in solid pseudopapillary neoplasm of the pancreas (2008), Pancreas, 36, 80-83.
[Long 2011] Long, J.; Wang, H.; Lang, Z.; Wang, T.; Long, M.; Wang, B. Expression level of glutamine synthetase is increased in hepatocellular carcinoma and liver tissue with cirrhosis and chronic hepatitis B (2011), Hepatol. Int., 5, 698-706.
[Francou 2012] Francou, M.M.; Hombrebueno, J.R.; De Juan, J. Identification and cellular location of glutamine synthetase in human sperm (2012), Cell Tissue Res., 350, 183-187.
[Sohn 2018] Sohn, B.H.; Park, I.Y.; Shin, J.H.; Yim, S.Y.; Lee, J.S. Glutamine synthetase mediates sorafenib sensitivity in beta-catenin-active hepatocellular carcinoma cells (2018), Exp. Mol. Med., 50, e421 .
[Tardito 2015] Tardito, S.; Oudin, A.; Ahmed, S.U.; Fack, F.; Keunen, O.; Zheng, L.; Miletic, H.; Sakariassen, P.?.; Weinstock, A.; Wagner, A.; Lindsay, S.L.; Hock, A.K.; Barnett, S.C.; Ruppin, E.; Morkve, S.H.; Lund-Johansen, M.; Chalmers, A.J.; Bjerkvig, R.; Niclou, S.P.; Gottlieb, E. Glutamine synthetase activity fuels nucleotide biosynthesis and supports growth of glutamine-restricted glioblastoma (2015), Nat. Cell Biol., 17, 1556-1568 .